superpathway of tetrahydrofolate biosynthesis and salvage

Source: MetaCyc pathway diagram

Identifier: FOLSYN-PWY

Processes:
1. GTP + H2O => 7,8-dihydroneopterin 3'-triphosphate + formate + H+
   catalysed by: FolE (needs or is activated by K+, Zn2+) (inhibited by guanosine tetraphosphate, ADP, phosphate, ATP, UTP, dTTP, GDP, dGTP, (6R)-tetrahydrobiopterin); MtrA; GTP cyclohydrolase I (inhibited by Mg2+, Mn2+, Ca2+); GTP cyclohydrolase I; GTP cyclohydrolase I (inhibited by GTP)
2. H2O + 7,8-dihydroneopterin 3'-triphosphate => H+ + 7,8-dihydroneopterin 3'-phosphate + diphosphate
   catalysed by: AT1G68760; NudB (needs or is activated by Mg2+) (inhibited by diphosphate, dTTP, 7,8-dihydroneopterin 3'-phosphate); FolQ (needs or is activated by Mg2+)
3. 7,8-dihydroneopterin 3'-phosphate + H2O => phosphate + 7,8-dihydroneopterin
4. 7,8-dihydroneopterin <=> 6-(hydroxymethyl)-7,8-dihydropterin + glycolaldehyde
   catalysed by: At3g11750; MptD; FolB; dihydroneopterin aldolase
5. 6-(hydroxymethyl)-7,8-dihydropterin + ATP => H+ + (7,8-dihydropterin-6-yl)methyl diphosphate + AMP
   catalysed by: dihydropterin pyrophosphokinase/dihydropteroate synthase (needs or is activated by Mg2+) (inhibited by EDTA, 7,8-dihydropteroate); FolK; MptE; CT_613
6. gln + chorismate <=> glu + 4-amino-4-deoxychorismate
   catalysed by: Pab; aminodeoxychorismate synthase [chromoplast]; 4-amino-4-deoxychorismate synthase (PabB, PabA) (needs or is activated by Mg2+) (inhibited by cycloheptadienyl, 6-diazo-5-oxonorleucine); aminodeoxychorismate synthase [mitochondrion]
7. 4-amino-4-deoxychorismate <=> 4-aminobenzoate + H+ + pyruvate
   catalysed by: 4-amino-4-deoxychorismate lyase; PabC; aminodeoxychorismate lyase; aminodeoxychorismate lyase [chloroplast]
8. (7,8-dihydropterin-6-yl)methyl diphosphate + 4-aminobenzoate => diphosphate + 7,8-dihydropteroate
   catalysed by: FolP (needs or is activated by Mg2+) (inhibited by a sulfonamide, N-(4-aminobenzoyl)-L-glutamate, a 5-nitroisocytosine derivative, a diaryl sulfone derivative, 7,8-dihydropteroate); dihydropterin pyrophosphokinase/dihydropteroate synthase (needs or is activated by Mg2+) (inhibited by 7,8-dihydropteroate, EDTA); CT_613
9. ATP + 7,8-dihydropteroate + glu => phosphate + ADP + 7,8-dihydrofolate monoglutamate + H+
   catalysed by: dihydrofolate synthetase [mitochondrion]; FolC (inhibited by dihydroisopteroate, dihydrohomopteroate, 7,8-dihydrofolate monoglutamate, dihydro-10-thiopteroate); folylpolyglutamate synthase [mitochondrion]
10. a 7,8-dihydrofolate + NADPH + H+ => a tetrahydrofolate + NADP+
   catalysed by: FolA (inhibited by 2,4-diamino-6-ethyl-5,3'-(2-cyclohexylphenoxy)prop-1'-yloxypyrimidine, 2,4-diamino-6-ethyl-5,3'-(2-trifluoromethyl-4-sulphonamidophenoxy)prop-1'-yloxypyrimidine, 1-(p-butylphenyl)-2,2-dimethyl-4,6-diamino-1,2-dihydro-s-triazine, 5-[[4-methoxy-3-(phenylmethoxy)phenyl]methyl]-2,4-pyrimidinediamine, ethylenediamine, cadaverine, Rb+, 2,4-diamino-6-methyl-5,3'-(2-trifluoromethylphenoxy)prop-1'-yloxypyrimidine, 1,4-bis-{[N-(1-imino-1-guanidino-methyl)]sulfanylmethyl}-3,6-dimethyl-benzene, Na+, spermine, K+, pyrimethamine, trimethoprim, Ca2+, Cs+, Mg2+, 2,4-diamino-6-methyl-5,3'-(3-trifluoromethylphenoxy)prop-1'-yloxypyrimidine, Ba2+, putrescine, 2,4-diamino-6-methyl-5,3'-(3-nitrophenoxy)prop-1'-yloxypyrimidine, methotrexate, spermidine, 2,4-diamino-6-ethyl-5,3'-(2-trifluoromethylphenoxy)prop-1'-yloxypyrimidine); FolM (inhibited by methotrexate)
11. a tetrahydrofolate + FGAR + H+ <=> GAR + a 10-formyltetrahydrofolate
   catalysed by: GART [cytoplasm]; Ade8; PurN (inhibited by β-thiogardideazafolate, N10-(bromoacetyl)-5,8-dideazafolate, N10-formyl-2,4-diaminodideazafolate)
12. a 10-formyltetrahydrofolate + H+ <=> a 5,10-methenyltetrahydrofolate + H2O
   catalysed by: 5,10-methylenetetrahydrofolate dehydrogenase [multifunctional] (inhibited by 7,8-dihydrofolate monoglutamate); FolD; methenyltetrahydrofolate cyclohydrolase; FchA; C1-THF synthase; FolD (inhibited by 10-formyl-tetrahydrofolate mono-L-glutamate); 5,10-methylenetetrahydrofolate dehydrogenase [multifunctional]
